Molybdenum cofactor biosynthesis protein A (moaA, b0781, UniProt P30745)

Organism: Escherichia coli K-12 MG1655
EC: 4.1.99.22
General function: Involved in catalytic activity
Specific function: Together with moaC, is involved in the conversion of a guanosine derivative (5'-GTP) into molybdopterin precursor Z

Metabolites:
Cyclic pyranopterin monophosphate; Guanosine triphosphate; Pyrophosphate; Water

Gene Ontology:
Component: macromolecular complex; molybdopterin synthase complex; protein complex
Function: 4 iron, 4 sulfur cluster binding; binding; catalytic activity; cation binding; ion binding; iron-sulfur cluster binding; metal cluster binding; metal ion binding
Process: cellular metabolic process; coenzyme biosynthetic process; coenzyme metabolic process; cofactor metabolic process; metabolic process; Mo-molybdopterin cofactor biosynthetic process

References:
PMID 9278503, PMID 16738553, PMID 8905232, PMID 8361352